C4a-C5a:*-C6a:C1c+O4a-C1c+O5a
KEGG reaction class RC01577 (atom-type changes at the reaction centre, the different atoms and the matched atoms)

Substrate-product pairs:
(S)-3-Methyl-2-oxopentanoic acid / 2-Methylbutanal

Reactions:
(S)-3-Methyl-2-oxopentanoic acid <=> 2-Methylbutanal + CO2 (R03894)
